2,3-Dihydroxy-3-methylbutanoate
KEGG compound C04039
Also called: 2,3-Dihydroxy-isovalerate; 2,3-Dihydroxy-isovaleric acid

[Properties]
* Formula: C5H10O4
* Exact mass: 134.0579
* Mol weight: 134.13

[Reactions]
* 2,3-Dihydroxy-3-methylbutanoate <=> 3-Methyl-2-oxobutanoic acid + H2O (R01209, EC 4.2.1.9)
* 2-Acetolactate + NADPH + H+ <=> 2,3-Dihydroxy-3-methylbutanoate + NADP+ (R03051, EC 1.1.1.86)

[Cross-references]
* PubChem: 6741
* KNApSAcK: C00019678
* NIKKAJI: J2.316.717D
